TICAM1-TICAM2-TLR4 complex
Homo sapiens, CORUM

TICAM-2 (TRAM) physically bridges TLR4 and TICAM-1 (TRIF) and functionally transmits LPS-TLR4 signaling to TICAM-1, which in turn activates IRF-3.

Synonyms: TLR4-TICAM1-TICAM2 complex; Toll-like receptor 4-TICAM1-TICAM2 complex; TICAM1-TICAM2-TLR4 complex; TLR4-TRAM-TRIF complex
Functions: lipopolysaccharide binding; pattern recognition receptor signaling pathway; toll-like receptor signaling pathway; MyD88-independent toll-like receptor signaling pathway; positive regulation of type I interferon production; response to lipopolysaccharide; positive regulation of interferon-beta production; toll-like receptor 4 signaling pathway; TRIF-dependent toll-like receptor 4 signaling pathway; TRAM-dependent toll-like receptor 4 signaling pathway; defense response to bacterium; innate immune response
Cell line: HEK293 cells
Purification: coimmunoprecipitation
Reference: PMID 14519765

Subunits (3):
- TICAM1 (TIR domain containing adaptor molecule 1): TIR domain-containing adapter molecule 1
- TICAM2 (TIR domain containing adaptor molecule 2): TIR domain-containing adapter molecule 2
- TLR4 (toll like receptor 4): Toll-like receptor 4
